AcaR, Oxidoreductase (MITE MITE0000118; uniprot A0A5C4KWK7, genpept TNB95040.1)

Cofactors: NADP
Previously referenced retired MIBiG ID BGC0002076.

Reaction 1: reduction. reduction of exocxclic double bond in dehydroacaterin to acaterin
  C=C1C=C([C@H](O)CCCCCCC)C(=O)O1 => CCCCCCC[C@@H](O)C1=CC(C)OC1=O (reduction of 4,5-didehydroacaterin to acaterin)
  reaction SMARTS: [#6:1]=[#6:2]1-[#8:16]-[#6:14](=[#8:15])-[#6:4](-[#6@@:5](-[#6:7]-[#6:8]-[#6:9]-[#6:10]-[#6:11]-[#6:12]-[#6:13])/[#8:6])=[#6:3]-1>>[#6:13]-[#6:12]-[#6:11]-[#6:10]-[#6:9]-[#6:8]-[#6:7]-[#6@:5](-[#6:4]1-[#6:14](=[#8:15])-[#8:16]-[#6:2](-[#6:1])-[#6:3]=1)/[#8:6]
  evidence: Heterologous expression, In vitro assay; doi:10.1002/anie.201914154, doi:10.1016/j.bmc.2006.05.039

References: doi:10.1002/anie.201914154, doi:10.1016/j.bmc.2006.05.039